UNC79 (KIAA1409)
Signalling relations curated in SPIKE. Organism: Homo sapiens.

- Interacts with: SAE1 (IP) [PMID 17353931]; YWHAQ (IP) [PMID 17353931]